CREBBP (Homo sapiens): relations recorded in Comparative Toxicogenomics Database
This database curates links between chemicals and genes. Its gene-to-gene pairs are inferred by rule, often only because both genes are linked to the same chemical, so the cited papers may not show a direct effect.

CREBBP changes the state of CHUK [PMID 33097607]; MAPK1; MAPK3; TP53 [PMID 18485870, 33097607].
CREBBP controls expression of BECN1 [PMID 33097607]; CDK1 [PMID 21080969]; CDK4 [PMID 21080969]; CDKN1A; DRAM1 [PMID 33097607]; EGFR [PMID 21080969]; GSN [PMID 20360387]; IL6 [PMID 24771768]; MAP1LC3B [PMID 33097607]; MAPK3 [PMID 21080969]; MYC [PMID 1630819, 3045126, 3677090, 9671459, 9727977, 12150994 and 18 more]; PTEN; SQSTM1 [PMID 33097607]; VCP.
CREBBP has its expression controlled by IL6; NOG [PMID 27188386].
CREBBP has its state changed by ABCB1 [PMID 15861398, 19351845]; ABCC1 [PMID 12018890, 18822310, 23052202]; ABCG2 [PMID 19232821, 19351845]; ADIPOQ [PMID 16417649, 17872375, 19081562, 19620290, 19698761, 24771768 and 5 more]; AKR1B1 [PMID 19351845, 37257577]; AKR1C3 [PMID 16417649, 17872375, 19010312, 19620290, 19698761, 20036328 and 7 more]; ALDH1A1 [PMID 16417649, 16757381, 17307735, 27793605]; ALDH1A2 [PMID 10862743, 12547725, 16166285, 16368932, 16417649, 16757381 and 6 more]; ALDH1A3 [PMID 16207763, 16417649, 16757381, 16836633, 17307735, 17473173 and 3 more]; AQP7 [PMID 11972053, 20199942, 32406909, 33097607]; AQP9 [PMID 11972053, 15336539, 16968895, 18822310, 19100828, 19341753 and 5 more]; AR [PMID 15308689]; AS3MT [PMID 20199942, 28537708, 32406909, 33097607]; BCL2 [PMID 19631782]; BMP15 [PMID 16417649, 17872375, 19620290, 19698761, 22366471, 24771768 and 5 more]; BMP2 [PMID 16417649, 17872375, 19620290, 19698761, 23313114, 24771768 and 5 more]; CGA [PMID 16417649, 17872375, 19501113, 19620290, 19698761, 20378682 and 7 more]; CGB3 [PMID 8263139, 16417649, 17872375, 18191855, 19368227, 19620290 and 12 more]; CGB5 [PMID 8263139, 16417649, 17872375, 18191855, 19368227, 19620290 and 12 more]; CGB8 [PMID 8263139, 16417649, 17872375, 18191855, 19368227, 19620290 and 12 more]; CHEK1 [PMID 33097607]; CHUK [PMID 17434128, 33097607]; COMT [PMID 15288375, 16417649, 17872375, 19620290, 19698761, 24771768 and 5 more]; CSF3 [PMID 18822310, 22940758]; CTSL [PMID 20199942, 23968587, 32406909, 33097607].
CREBBP has its state changed by CYP19A1 [PMID 9435150, 16024248, 16030167, 16054388, 16417649, 16569475 and 13 more]; CYP1A1 [PMID 16417649, 17872375, 19620290, 19698761, 24771768, 25088689 and 5 more]; CYP26A1 [PMID 16417649, 16757381, 17307735, 18059332]; CYP26B1 [PMID 16417649, 16757381, 17307735, 29379198]; CYP2C19 [PMID 9714305, 16417649, 17872375, 19620290, 19698761, 24771768 and 5 more]; ESR1 [PMID 16061840, 16417649, 17872375, 19620290, 19698761, 24771768 and 5 more]; ESRRA [PMID 16417649, 17872375, 19620290, 19698761, 20351196, 24771768 and 5 more]; FGF8 [PMID 16417649, 17872375, 19620290, 19698761, 24771768, 25088689 and 4 more]; FGF9 [PMID 16417649, 17872375, 19620290, 19698761, 22798350, 24771768 and 5 more]; FSHB [PMID 8263139, 16417649, 17028438, 17872375, 18535249, 19081562 and 22 more]; GDF9 [PMID 16417649, 17872375, 19620290, 19698761, 22366471, 24771768 and 5 more]; GDNF [PMID 36565944]; GSTO1 [PMID 16930657, 20199942, 32406909, 33097607]; HCAR2 [PMID 16386710, 16417649, 16757381, 17307735]; HCAR3 [PMID 16386710, 16417649, 16757381, 17307735]; HMOX1 [PMID 16417649, 16757381, 17307735, 21660147]; HSD17B1 [PMID 16054388, 16417649, 17872375, 18855374, 19620290, 19698761 and 6 more]; HSD17B12 [PMID 16166196, 16417649, 17280614, 17641292, 17872375, 19620290 and 7 more]; HSD17B2 [PMID 16054388, 16417649, 17872375, 19620290, 19698761, 24771768 and 5 more]; HSD17B4 [PMID 16054388, 16417649, 17872375, 19620290, 19698761, 24771768 and 5 more]; HSD17B7 [PMID 16054388, 16417649, 17872375, 19620290, 19698761, 24771768 and 5 more]; HSPA9 [PMID 20199942]; IGF1 [PMID 16417649, 17656051, 17872375, 19081562, 19620290, 19698761 and 11 more]; IGF2 [PMID 16417649, 17872375, 19620290, 19698761, 24055520, 24771768 and 5 more]; KMT2D [PMID 25088689].
CREBBP has its state changed by LHB [PMID 8263139, 16417649, 17872375, 19394185, 19620290, 19698761 and 8 more]; NAMPT [PMID 16417649, 17872375, 19620290, 19698761, 23315983, 24771768 and 5 more]; PNP [PMID 12928150, 19248796, 20199942, 32406909, 33097607]; PPARG [PMID 16417649, 16757381, 17307735]; PRL [PMID 2943108, 12650681, 16417649, 17872375, 19620290, 19698761 and 7 more]; PTGDS [PMID 16386710, 16417649, 16757381, 17307735]; PTGS1 [PMID 16386710, 16417649, 16757381, 17307735]; PTGS2 [PMID 15735682]; RDH10 [PMID 16417649, 16757381, 16982809, 17307735]; RELA [PMID 20199942]; SDR16C5 [PMID 16417649, 16757381, 17307735, 27793605]; SLC22A4 [PMID 19351845, 37453608]; SLC22A5 [PMID 19351845, 37453608]; SLC29A4 [PMID 19351845, 37453608]; SLC2A1 [PMID 17064664, 18822310]; SLC3A2 [PMID 9761775, 22003094]; SLC9A1 [PMID 19351845]; SLCO1B1 [PMID 16479312, 20199942, 32406909, 33097607]; SULT1E1 [PMID 16417649, 17872375, 19620290, 19698761, 24771768, 25088689 and 4 more]; TF [PMID 1375080, 10593907]; TGFB1 [PMID 16417649, 17872375, 18635743, 19620290, 19698761, 24771768 and 5 more]; TNF [PMID 16030167, 16417649, 17872375, 19620290, 19698761, 24771768 and 5 more].
CREBBP is affected by (-)-anisomycin [PMID 24247028]; (-)-epigallocatechin 3-gallate [PMID 31195006]; 1,1,1-Trichloro-2-(o-chlorophenyl)-2-(p-chlorophenyl)ethane [PMID 22609851]; 17beta-estradiol [PMID 16417649, 17872375, 19620290, 19698761, 24771768, 25088689 and 4 more]; 17beta-hydroxy-17-methylestra-4,9,11-trien-3-one [PMID 11981028, 15378487, 28751236]; 17beta-hydroxy-5alpha-androstan-3-one [PMID 22258452]; 2,2-(2-Chlorophenyl-4'-chlorophenyl)-1,1-dichloroethene [PMID 22609851]; 2,3,7,8-tetrachlorodibenzodioxine [PMID 15964790]; 2-tert-butylhydroquinone [PMID 21443188]; 4,4'-sulfonyldiphenol [PMID 28751236, 29389661]; Arsenic [PMID 25304211, 28242323]; Arsenic Trioxide [PMID 18822310]; BAPTA [PMID 21443188]; Copper [PMID 30911355]; DDD [PMID 22609851]; DDE [PMID 22609851, 27589886]; DDT [PMID 22609851]; FR900359 [PMID 37730182]; Mitotane [PMID 22609851]; N(alpha)-methyl-L-tryptophan [PMID 31054353]; N,N,N',N'-tetrakis(2-pyridylmethyl)ethylenediamine [PMID 16579968]; Resveratrol [PMID 15149879, 19631782, 24771768]; Rosiglitazone [PMID 21296151]; SB 203580 [PMID 22609851]; Selenium [PMID 19244175].
CREBBP is affected by Vincristine [PMID 23649840]; Vitamin E [PMID 19244175]; acetylsalicylic acid [PMID 11906190]; aflatoxin B1 [PMID 30157460]; all-trans-retinoic acid [PMID 16050810, 16417649, 16757381, 17307735, 28053092]; androst-4-ene-3,17-dione [PMID 16467117]; arsenite(3-) [PMID 20199942, 32406909, 33097607]; aurantio-obtusin [PMID 35995123]; azoxystrobin [PMID 33512557]; benzo[a]pyrene [PMID 27901495, 30157460]; benzo[a]pyrene diol epoxide I [PMID 19150397]; berberine [PMID 27311644]; bezafibrate [PMID 19263263]; bicalutamide [PMID 15378487]; bisphenol A [PMID 24533973, 25088689, 25725483, 27182052, 28751236, 29389661 and 1 more]; bortezomib [PMID 25913414]; bucladesine [PMID 20685861, 36565944]; butanal [PMID 26079696]; cadmium atom [PMID 35301059]; caffeine [PMID 35688186]; calyculin a [PMID 22142222]; chelator [PMID 30911355]; chromium atom [PMID 10593907]; ciglitazone [PMID 21080969]; cisplatin [PMID 17498666, 27392435, 27514524, 27594783].
CREBBP is affected by clofibrate [PMID 21080969]; colforsin daropate hydrochloride [PMID 16166624]; copper(II) sulfate [PMID 19549813]; curcumin [PMID 22258452]; cyproterone acetate [PMID 15308689, 28751236]; deoxynivalenol [PMID 24247028]; dicrotophos [PMID 28302478]; diethylstilbestrol [PMID 24533973, 25088689, 32088792]; dinophysistoxin 1 [PMID 28939011]; dorsomorphin [PMID 27188386]; doxorubicin [PMID 17498666, 19351845]; doxycycline [PMID 36565944]; enzalutamide [PMID 30940724]; ethylene glycol bis(2-aminoethyl)tetraacetic acid [PMID 21443188]; formaldehyde [PMID 20655997]; fulvestrant [PMID 18511507, 24771768, 31601247]; irinotecan [PMID 15956246, 18927307]; linoleic acid [PMID 19263263]; lipopolysaccharide [PMID 22003094]; medroxyprogesterone acetate [PMID 20685861]; methylmercury chloride [PMID 36565944]; mifepristone [PMID 15308689]; niclosamide [PMID 22576131]; o-anisidine [PMID 28089782]; okadaic acid [PMID 16059639, 28939011].
CREBBP is affected by paraquat [PMID 28619522]; phenobarbital [PMID 19159669]; pirinixic acid [PMID 19263263]; propanal [PMID 26079696]; quercetin [PMID 14715546, 15580028, 27514524]; raloxifene hydrochloride [PMID 17872375]; rotenone [PMID 33512557]; sodium arsenite [PMID 12377979]; sodium dodecyl sulfate [PMID 31734321]; temozolomide [PMID 31758290]; testosterone [PMID 21880219]; thapsigargin [PMID 24247028]; trichostatin A [PMID 16757381]; urethane [PMID 28818685]; valproic acid [PMID 19101580, 19136453, 22083351, 23179753, 25979313, 26272509 and 7 more]; vorinostat [PMID 19631782].
CREBBP is in a complex with APEX1; AR; BRCA1; CDKN1A; CHUK [PMID 11971985]; CYP11A1; CYP1A1; EGFR; EP300 [PMID 8995708, 9267036, 9584200, 15546612]; ESR1; EZH2; G3BP1; GCM1; HAS2; HIF1A; HOTAIR; HOXB9; HOXC6; HSD3B1; IGF1; IL6; JUN; KLK3; KRT19; MAPK3.
CREBBP is in a complex with NFE2L2; NR4A1; PDK4; PML; PPARA; PPARG; PTGS2; RARA [PMID 8616895]; RELA; SOD2; STAT3 [PMID 10232991]; TP53; TTF1; VEGFA.